# SNAI2 (snail family transcriptional repressor 2)

Organism: Homo sapiens
Source: TRRUST v2
Content: regulatory links found by sentence-based text mining and checked by hand

Activated targets (6):
- CD44 (CD44 molecule (IN blood group)): PMID 20509143
- CXCL12 (C-X-C motif chemokine ligand 12): PMID 22074556
- CXCR4 (C-X-C motif chemokine receptor 4): PMID 22074556
- JAG1 (jagged canonical Notch ligand 1): PMID 20509143
- MMP9 (matrix metallopeptidase 9): PMID 22074556
- POU5F1 (POU class 5 homeobox 1): PMID 21567100

Repressed targets (6):
- CDH1 (cadherin 1): PMID 15311212, 20053763, 22899291, 21081648, 21796367
- CXADR (CXADR cell adhesion molecule): PMID 10487759
- HPGD (15-hydroxyprostaglandin dehydrogenase): PMID 17575121
- LPAR2 (lysophosphatidic acid receptor 2): PMID 17671192
- UBE2D3 (ubiquitin conjugating enzyme E2 D3): PMID 21044962
- VDR (vitamin D receptor): PMID 18485278, 20138990

Targets, direction not stated (2):
- MMP17 (matrix metallopeptidase 17): PMID 20019845
- CDH2 (cadherin 2): PMID 21796367
